Ligand: eCF309
Type: synthetic organic

Targets:
1. mechanistic target of rapamycin kinase [MTOR] (inhibitor, inhibition, selective; pIC50 7.8; human)
2. mechanistic target of rapamycin kinase [MTOR] (inhibitor, inhibition, selective; pEC50 8.1; human)
3. phosphatidylinositol-4,5-bisphosphate 3-kinase catalytic subunit alpha [PIK3CA] (inhibitor, inhibition; pIC50 6.0; human)
4. phosphatidylinositol-4,5-bisphosphate 3-kinase catalytic subunit delta [PIK3CD] (inhibitor, inhibition; pIC50 5.7; human)
5. phosphatidylinositol-4,5-bisphosphate 3-kinase catalytic subunit gamma [PIK3CG] (inhibitor, inhibition; pIC50 5.9; human)